Organism: Bacillus cereus (strain ZK / E33L)

Regulator: Arginine repressor, gene argR (BCE33L3928), UniProt Q635A9
  Location: Cytoplasm
  Function: Regulates arginine biosynthesis genes.

Sub-pathway: L-ornithine and N-acetyl-L-glutamate from L-glutamate and N(2)-acetyl-L-ornithine (cyclic)
Step 1 of 1: Arginine biosynthesis bifunctional protein ArgJ, gene argJ (BCE33L3886), UniProt Q635F1, EC 2.3.1.35, 2.3.1.1
  N(2)-acetyl-L-ornithine + L-glutamate = N-acetyl-L-glutamate + L-ornithine [RHEA:15349]
  L-glutamate + acetyl-CoA = N-acetyl-L-glutamate + CoA + H(+) [RHEA:24292]
  Location: Cytoplasm
  Function: Catalyzes two activities which are involved in the cyclic version of arginine biosynthesis: the synthesis of N-acetylglutamate from glutamate and acetyl-CoA as the acetyl donor, and of ornithine by transacetylation between N(2)-acetylornithine and glutamate.
  Evidence for the pathway: by sequence model

Sub-pathway: N(2)-acetyl-L-ornithine from L-glutamate
Step 1 of 4: Arginine biosynthesis bifunctional protein ArgJ, gene argJ (BCE33L3886), UniProt Q635F1, EC 2.3.1.35, 2.3.1.1
  N(2)-acetyl-L-ornithine + L-glutamate = N-acetyl-L-glutamate + L-ornithine [RHEA:15349]
  L-glutamate + acetyl-CoA = N-acetyl-L-glutamate + CoA + H(+) [RHEA:24292]
  Location: Cytoplasm
  Function: Catalyzes two activities which are involved in the cyclic version of arginine biosynthesis: the synthesis of N-acetylglutamate from glutamate and acetyl-CoA as the acetyl donor, and of ornithine by transacetylation between N(2)-acetylornithine and glutamate.
  Evidence for the pathway: by sequence model
Step 2 of 4: Acetylglutamate kinase, gene argB (BCE33L3885), UniProt Q635F2, EC 2.7.2.8
  N-acetyl-L-glutamate + ATP = N-acetyl-L-glutamyl 5-phosphate + ADP [RHEA:14629]
  Location: Cytoplasm
  Function: Catalyzes the ATP-dependent phosphorylation of N-acetyl-L-glutamate.
  Evidence for the pathway: by sequence model

Sub-pathway: carbamoyl phosphate from bicarbonate
Step 1 of 1: Carbamoyl phosphate synthase small chain, gene carA (BCE33L3646), UniProt Q636D9, EC 6.3.5.5
  hydrogencarbonate + L-glutamine + 2 ATP + H2O = carbamoyl phosphate + L-glutamate + 2 ADP + phosphate + 2 H(+) [RHEA:18633]
  L-glutamine + H2O = L-glutamate + NH4(+) [RHEA:15889]
  Evidence for the pathway: by sequence model
Step 1 of 1: Carbamoyl phosphate synthase large chain, gene carB (BCE33L3645), UniProt Q636E0, EC 6.3.4.16, 6.3.5.5
  hydrogencarbonate + L-glutamine + 2 ATP + H2O = carbamoyl phosphate + L-glutamate + 2 ADP + phosphate + 2 H(+) [RHEA:18633]
  hydrogencarbonate + NH4(+) + 2 ATP = carbamoyl phosphate + 2 ADP + phosphate + 2 H(+) [RHEA:18029]
  Cofactors: Mg(2+), Mn(2+)
  Evidence for the pathway: by sequence model

Sub-pathway: L-arginine from L-ornithine and carbamoyl phosphate
Step 1 of 3: Ornithine carbamoyltransferase, gene argF (BCE33L3883), UniProt Q635F4, EC 2.1.3.3
  carbamoyl phosphate + L-ornithine = L-citrulline + phosphate + H(+) [RHEA:19513]
  Location: Cytoplasm
  Function: Reversibly catalyzes the transfer of the carbamoyl group from carbamoyl phosphate (CP) to the N(epsilon) atom of ornithine (ORN) to produce L-citrulline.
  Evidence for the pathway: by sequence model
Step 2 of 3: Argininosuccinate synthase, gene argG (BCE33L4375), UniProt Q633G4, EC 6.3.4.5
  L-citrulline + L-aspartate + ATP = 2-(N(omega)-L-arginino)succinate + AMP + diphosphate + H(+) [RHEA:10932]
  Location: Cytoplasm
  Evidence for the pathway: by sequence model
Step 3 of 3: Argininosuccinate lyase, gene argH (BCE33L4374), UniProt Q633G5, EC 4.3.2.1
  2-(N(omega)-L-arginino)succinate = fumarate + L-arginine [RHEA:24020]
  Location: Cytoplasm
  Evidence for the pathway: by sequence model

Pathway: L-arginine biosynthesis (amino-acid biosynthesis) in Bacillus cereus (strain ZK / E33L).
